Automatic matches of the figure's words to Homo sapiens gene names (unchecked): MIR761, SMAD2, SMAD3, MIR363, MAK, SMAD7, SMAD6, MIR1246, AR, SMTN, BCL6, MRAS, BCR, ZEB2, MMP20, PTPRD, ELMO2, PIR, MIR1-2

Caption: (A) Network #1 demonstrates potential associations between these miRNAs and p38 MAPK, Ras, MAP2K1/2, and Smad family proteins. (B) Network #2 demonstrates potential associations between these miRNAs and IL-6, ERBB2, E2F1, and CDKN2A. (C) Network #3 is a more stringent analysis of only miRs with an FDR <10−4, and included molecules such as TP53, ZEB2, Smad3, and Bcl6.
Paper: MicroRNA molecular profiling identifies potential signaling pathways conferring resistance to chemoradiation in locally-advanced rectal adenocarcinoma. Cory Pettit, et al. Oncotarget. 2018 Jun 22;9(48):28951-28964. PMC6034754, F4
Pathway figure: MicroRNA molecular profiling identifies potential signaling pathways conferring resistance to chemoradiation in locally-advanced rectal adenocarcinoma
